# Arginine N-succinyltransferase (astA, b1747, UniProt P0AE37); also called AST, AOST

Organism: Escherichia coli K-12 MG1655
EC: 2.3.1.109
General function: Involved in arginine N-succinyltransferase activity
Specific function: Catalyzes the transfer of succinyl-CoA to arginine to produce N(2)-succinylarginine

## Pathways
Arginine and proline metabolism (ec00330)

## Reactions
L-Arginine + Succinyl-CoA => Coenzyme A + Hydrogen ion + N2-succinyl-L-arginine

## Metabolites
N2-succinyl-L-arginine; Coenzyme A; Hydrogen ion; L-Arginine; N2-Succinyl-L-arginine; Succinyl-CoA

## Gene Ontology
Function: acyltransferase activity; arginine N-succinyltransferase activity; catalytic activity; N-acyltransferase activity; N-succinyltransferase activity; transferase activity; transferase activity, transferring acyl groups; transferase activity, transferring acyl groups other than amino-acyl groups
Process: arginine catabolic process; arginine metabolic process; cellular amino acid and derivative metabolic process; cellular amino acid metabolic process; cellular metabolic process; glutamine family amino acid metabolic process; metabolic process

## References
PMID 9278503, PMID 16738553, PMID 12003934, PMID 9696779, PMID 14675764